Lac-Phe pathway
Homo sapiens pathway, WikiPathways WP5239
Classified as: signaling pathway; obesity pathway; classic metabolic pathway

Lac-Phe is formed by CNDP2 and exported outside the cell, into the blood circulation by ABCC5. It is linked to food intake and obesity, where it is increased after exercise and suppresses food intake.

Interactions (the order is not curated; it follows the arrows of the diagram):
1. (S)-lactate => Lac-Phe (also taking part, side not shown in the drawing: L-phenylalanine; catalysed by CNDP2; Rhea 66724; PMID 25964343)
2. Lac-Phe is linked to Lac-Phe (catalysed by ABCC5; Rhea 66720; PMID 25964343, 35705806)

Genes and proteins (2): ABCC5, CNDP2

Metabolites: L-phenylalanine, (S)-lactate, Lac-Phe

References:
- Li VL et al. (2022) An exercise-inducible metabolite that suppresses feeding and obesity. Nature. PMID 35705806
- Jansen RS et al. (2015) N-lactoyl-amino acids are ubiquitous metabolites that originate from CNDP2-mediated reverse proteolysis of lactate and amino acids. Proc Natl Acad Sci U S A. PMID 25964343